Prostaglandins
Ovis aries, Comparative Toxicogenomics Database, MeSH D011453

Interactions in context:
- 4'-cyanobiphenyl-4-sulfonic acid (6-aminopyridin-2-yl)amide inhibits the reaction [Hydrocortisone promotes the reaction [PTGS2 protein results in increased chemical synthesis of Prostaglandins]] (PMID 23264615)
- Hydrocortisone promotes the reaction [PTGS2 protein results in increased chemical synthesis of Prostaglandins] (PMID 23264615)
- Meloxicam inhibits the reaction [Hydrocortisone promotes the reaction [PTGS2 protein results in increased chemical synthesis of Prostaglandins]] (PMID 23264615)
- PTGS2 protein results in increased chemical synthesis of Prostaglandins (PMID 23264615)
